# Complex V

Organism: Homo sapiens
Source: MitoCarta3.0 (Rath et al. 2021, PMID:33174596)

CV subunits (21):
- ATP5PD (ATP synthase peripheral stalk subunit d)
- ATP5MC3 (ATP synthase membrane subunit c locus 3)
- ATP5MJ (ATP synthase membrane subunit j)
- ATP5MF (ATP synthase membrane subunit f)
- ATP5MC1 (ATP synthase membrane subunit c locus 1)
- ATP5PF (ATP synthase peripheral stalk subunit F6)
- DMAC2L (distal membrane arm assembly component 2 like)
- ATP5ME (ATP synthase membrane subunit e)
- ATP5MC2 (ATP synthase membrane subunit c locus 2)
- ATP5MG (ATP synthase membrane subunit g)
- ATP5F1A (ATP synthase F1 subunit alpha)
- ATP5F1B (ATP synthase F1 subunit beta)
- ATP5PB (ATP synthase peripheral stalk-membrane subunit b)
- ATP5F1D (ATP synthase F1 subunit delta)
- ATP5MK (ATP synthase membrane subunit k)
- ATP5IF1 (ATP synthase inhibitory factor subunit 1)
- MT-ATP6 (mitochondrially encoded ATP synthase 6)
- ATP5PO (ATP synthase peripheral stalk subunit OSCP)
- MT-ATP8 (mitochondrially encoded ATP synthase 8)
- ATP5F1E (ATP synthase F1 subunit epsilon)
- ATP5F1C (ATP synthase F1 subunit gamma)

CV assembly factors (5):
ATPAF1, ATPAF2, ATPSCKMT, FMC1, TMEM70

Parent terms: is a OXPHOS
Child terms with annotated genes: CV subunits (21); CV assembly factors (5)
